MNXR133272: glutamate--cysteine ligase

Reaction: L-alpha-Methyl-gamma-glutamyl-L-alpha-aminobutyrate + H(+) + ADP + phosphate = L-alpha-Methyl glutamate + (2S)-2-aminobutanoate + ATP
Mass and charge balanced.
Compounds:
- L-alpha-Methyl-gamma-glutamyl-L-alpha-aminobutyrate (MNXM163834; sabiorkM:21106), C10H18N2O5, charge 0, SMILES CC(CC(=O)O)[C@H](N)C(=O)CC[C@@H](N)C(=O)O
- H(+) (MNXM1; mnx:PROTON), H, charge 1, SMILES [H+]
- ADP (MNXM40333; chebi:456216), C10H12N5O10P2, charge -3, SMILES NC1=NC=NC2=C1N=CN2[C@@H]1O[C@H](COP(=O)([O-])OP(=O)([O-])[O-])[C@@H](O)[C@H]1O
- phosphate (MNXM9; chebi:43474), HO4P, charge -2, SMILES [H]OP(=O)([O-])[O-]
- L-alpha-Methyl glutamate (MNXM164865; sabiorkM:21105), C6H11NO4, charge 0, SMILES C[C@@](N)(CCC(=O)O)C(=O)O
- (2S)-2-aminobutanoate (MNXM17054; chebi:74359), C4H9NO2, charge 0, SMILES CC[C@H]([NH3+])C(=O)[O-]
- ATP (MNXM3; chebi:30616), C10H12N5O13P3, charge -4, SMILES NC1=NC=NC2=C1N=CN2[C@@H]1O[C@H](COP(=O)([O-])OP(=O)([O-])OP(=O)([O-])[O-])[C@@H](O)[C@H]1O
EC numbers: 6.3.2.2 (glutamate--cysteine ligase)

The same reaction in each source database:
- SABIO-RK 7198: ATP + L-alpha-Aminobutyrate + L-alpha-Methyl glutamate = ADP + Phosphate + L-alpha-Methyl-gamma-glutamyl-L-alpha-aminobutyrate
